A biosynthetic gene cluster
Organism: Pyricularia grisea (NCBI taxon 148305)
Biosynthetic class: NRPS, Type I (release by reductive release); PKS, Iterative type I
Locus: MK801691.1. Evidence linking the locus to the compound: Knock-out studies
Annotation: completeness complete, quality questionable.

Genes, in cluster order
pyiA (QCS37511.1; 409 aa, - strand): pyiA. predicted role: biosynthetic, additional
pyiE (QCS37512.1; 463 aa, + strand): pyiE. predicted role: biosynthetic, additional; domains Abhydrolase_6
pyiT (QCS37513.1; 602 aa, - strand): PyiT. predicted role: transport
pyiG (QCS37514.1; 504 aa, - strand): PyiG. predicted role: biosynthetic, additional; domains p450
pyiC (QCS37515.1; 369 aa, - strand): PyiC. predicted role: biosynthetic, additional; domain order PKS_ER
pyiF (QCS37516.1; 423 aa, + strand): PyiF
pyiD (QCS37517.1; 535 aa, + strand): PyiD. predicted role: biosynthetic, additional; domains p450
pyiR (QCS37518.1; 611 aa, - strand): PyiR
pyiB (QCS37519.1; 504 aa, + strand): PyiB. predicted role: biosynthetic, additional; domains Transferase
pyiH (QCS37520.1; 245 aa, + strand): PyiH. predicted role: biosynthetic, additional
pyiS (QCS37521.1; 4065 aa, + strand): PyiS. predicted role: biosynthetic; domain order PKS_KS(Iterative-KS) - PKS_AT - PKS_DH - cMT - PKS_KR - PKS_PP - Condensation_LCL - AMP-binding - PP-binding - TD

Assembly line
Module 1 on pyiS (PKS modular): ketosynthase - acyltransferase - dehydratase - ketoreductase - methyltransferase
Module 2 on pyiS (NRPS type1): condensation (LCL) - adenylation selecting O-methyltyrosine [Feeding study]

References: PMID 31099577, PMID 31644300, doi:10.1111/j.1364-3703.2005.00309.x, doi:10.1271/bbb1961.51.2625

This cluster makes pyrichalasin H (MIBiG BGC0001881).

Compounds
pyrichalasin H: C31H41NO6, 523.2934 Da; SMILES CC1C/C=C/C2C(C(=C)C(C3C2(C(/C=C/C(C1)(C)O)OC(=O)C)C(=O)NC3CC4=CC=C(C=C4)OC)C)O; bioactivity: Cytotoxicity, Other; structure evidence: MS/MS [doi:10.1111/j.1364-3703.2005.00309.x]; Mass spectrometry [doi:10.1271/bbb1961.51.2625]; database ids pubchem:6442793, npatlas:NPA028640, npatlas:NPA028640